Equation: (+)-(E)-beta-caryophyllene + H2O = (+)-caryolan-1-ol
Left side:
- (+)-(E)-beta-caryophyllene [(+)-β-caryophyllene]: CHEBI:63190; formula C15H24, charge 0; SMILES C=C1CC/C=C(\C)CC[C@H]2[C@H]1CC2(C)C
- H2O [water]: CHEBI:15377; formula H2O, charge 0; SMILES O
Right side:
- (+)-caryolan-1-ol: CHEBI:63196; formula C15H26O, charge 0; SMILES CC1(C)C[C@@H]2[C@@H]1CC[C@@]1(C)CCC[C@]2(O)C1
Reaction SMILES (left to right): [H][C@@]12CC(C)(C)[C@@]1([H])CC/C(C)=C/CCC2=C.[H]O[H]>>[H][C@@]12CC(C)(C)[C@@]1([H])CC[C@@]1(C)CCC[C@]2(O)C1
Status: approved, chemically balanced.

Enzymes curated in Swiss-Prot (1 proteins, 1 organisms):
- Streptomyces griseus subsp. griseus (strain JCM 4626 / CBS 651.72 / NBRC 13350 / KCC S-0626 / ISP 5235): gcoA (B1W019; experimental; PMID:21693706)

Literature: PMID:21693706

Enzyme classification: EC 4.2.1.138, (+)-caryolan-1-ol synthase
Cross-references: KEGG R09835; MetaCyc RXN-12775
Rhea entry RHEA:31795.
